Reaction: H2O + Lys-des-Arg9-bradykinin <-> L-Phenylalanine + Lys-Arg-Pro-Pro-Gly-Phe-Ser-Pro (SABIO-RK)
MetaNetX Reaction: MNXR131938

Homo sapiens: angiotensin-converting enzyme 2 (EC 3.4.17.23).
  Lys-des-Arg9-bradykinin + H2O => Lys-Arg-Pro-Pro-Gly-Phe-Ser-Pro + L-Phenylalanine; rate law Michaelis-Menten; recombinant; pH 6.5, 22 °C; kcat 26 ± 3 s^-1, Km(Lys-des-Arg9-bradykinin) 0.00013 ± 1.7e-06 M, kcat/Km(Lys-des-Arg9-bradykinin) 2e+05 M^-1 s^-1, concentration(unknown compound) 2.5e-11 to 7e-10 M, concentration(Lys-des-Arg9-bradykinin) 8e-07 to 0.002 M
Also curated for: Homo sapiens EC 3.4.17.23 angiotensin-converting enzyme 2 (PMID 11815627).